Organism: Homo sapiens

Regulation collected from pathway and interaction resources:
1. ATR (Serine/threonine-protein kinase ATR) activates [this gene product] [BioGRID, Cui2007, DIP, HINT, HPRD, HPRD-phos, KEGG, KEGG-MEDICUS, Kinexus, PhosphoPoint, PhosphoSite, REACH, RLIMS-P, SIGNOR, SPIKE, Sparser, Wang, dbPTM, iPTMnet, phosphoELM; PMID 19828454, 21502314, 17686975, 11390642, 19330022, 23696651, 11252893, 15665856, 18669648, 18691976, 10859164, 15533933, 15674326, 16137618, 17327276, 18353973, 21907702, 24632611, 26082189, 26165835, 30510197, 31591366, 31928997, 33556369, 33811702, 33863777, 34398682, 34509474, 15149599, 15246426, 15296723, 15629715, 15707569, 15775976, 16414131, 16461339, 16504601, 16520097, 16629900, 16885021, 17081992, 17118344, 17376433, 17851138, 18243098, 18265945, 18603484, 18723495, 18790091, 18794134, 18955550, 19056039, 19059218, 19062161, 19071136, 19101576, 19245835, 19276361, 19473886, 19489726, 19716789, 19737971, 19781914, 19969004, 20062519, 20376879, 20396397, 20536192, 20639859, 20679434, 20798862, 20932473, 20976184, 21321020, 21440578, 21482692, 21730979, 21736880, 21851590, 21937510, 22084169, 22084686, 22192883, 22203733, 22353182, 22357623, 22564734, 22706734, 22863316, 22971344, 23006513, 23118481, 23333305, 23380594, 23383325, 23386996, 23468519, 23508805, 23583268, 23613359, 23849791, 23892398, 23997120, 24023735, 24072747, 24113549, 24140082, 24244353, 24327542, 24349411, 24366029, 24500207, 24621867, 24753408, 24906880, 24947324, 24970150, 24971543, 25024738, 25104095, 25205668, 25301724, 25448276, 25459351, 25468710, 25565400, 25663895, 25795119, 25898113, 25937999, 25965828, 26039276, 26069190, 26421495, 26438152, 26633513, 26643553, 26658951, 26683224, 26721387, 27068998, 27167194, 27271602, 27283761, 27545311, 27558808, 27603133, 27643582, 27679857, 27685627, 27690219, 27708213, 27713304, 27775084, 27908669, 28025997, 28051860, 28180282, 28255082, 28273450, 28396830, 28558031, 28572758, 28573382, 28808226, 28841374, 28915668, 28937603, 28986587, 29022904, 29054375, 29074359, 29088070, 29118324, 29163782, 29209046, 29221122, 29242514, 29309644, 29396668, 29605721, 29720710, 29741650, 29774099, 29928473, 29936153, 30100999, 30237510, 30374083, 30470507, 30516086, 30544989, 30693543, 30700024, 30746633, 30796221, 31018854, 31092016, 31779191, 31944151, 32042960, 32357935, 32518522, 32579780, 32647134, 32725817, 32914523, 33425022, 33466733, 33808099, 34184733, 35021095, 10859163, 11090622, 12766152, 12781359, 15190204, 15272308, 15279789, 16360315, 16431910, 12446774, 12588868, 12660173, 12676583, 12676925, 12676962, 14657349, 14681223, 14988723, 15650047, 15707391, 15870257, 17525332]
2. ATM (Serine-protein kinase ATM) activates [this gene product] [ACSN, BEL-Large-Corpus, Cui2007, HINT, HPRD, InnateDB, KEGG, KEGG-MEDICUS, Kinexus, NetworKIN, PhosphoPoint, PhosphoSite, REACH, RLIMS-P, SIGNOR, SPIKE, Sparser, Wang, dbPTM, iPTMnet, phosphoELM; PMID 11877377, 12607003, 15459660, 15485915, 15964794, 16163361, 17303408, 23847781, 10608806, 12676583, 11252893, 11390642, 10859164, 15533933, 15674326, 17570479, 11553781, 15149599, 15212693, 15279774, 16504601, 16782033, 17118344, 19056039, 19059218, 19969004, 20068082, 20376879, 20798862, 20976184, 25450480, 25459351, 25512053, 25663895, 26069190, 26421495, 26516160, 26683224, 27545311, 28228262, 28396830, 28808226, 29167438, 29555944, 29741650, 29774099, 31944151, 32518522, 33466733, 17525332, 12446774, 12588868, 12660173, 12676925, 12676962, 14657349, 14681223, 14988723, 15650047, 15707391, 15870257, 18691976, 19716789]
3. [this gene product] ([this gene product]) activates [this gene product] [HINT, PhosphoSite, SIGNOR, iPTMnet; PMID 20639859, 22184239, 22551018, 25453805, 28972186, 29023112, 33789090, 34184879, 34967623, 37861679, 15707391, 19091954, 33414171, 33591599, 34508175, 23068608]
4. CLSPN (Claspin) activates or inhibits [this gene product] [BioGRID, HINT, HPRD, IntAct, REACH, SIGNOR, SPIKE, Wang; PMID 15707391, 16880517, 12766152, 16123041, 16963448, 21680713, 33789090, 18662541, 20023404, 11090622, 15279790, 15371427, 18451105]
5. BRCA1 (Breast cancer type 1 susceptibility protein) acts on [this gene product] [ACSN, HINT, REACH, SPIKE; PMID 11877377, 15459660, 15485915, 19793801, 20029420, 21060331, 21337561, 11836499, 17380128, 28430840, 21372041, 26324327]
6. CDK1 (Cyclin-dependent kinase 1) activates [this gene product] [HPRD, Kinexus, PhosphoSite, REACH, RLIMS-P, SIGNOR, Sparser, iPTMnet, phosphoELM; PMID 16629900, 18691976, 18983824, 19837665, 20798862, 21765472, 21907702, 22686412, 24242917, 24747134, 29092815, 32393310]
7. AKT1 (RAC-alpha serine/threonine-protein kinase) inhibits (majority of sources) or activates [this gene product] [HPRD, HPRD-phos, Kinexus, NetworKIN, PhosphoPoint, PhosphoSite, REACH, SIGNOR, Sparser, Wang, iPTMnet, phosphoELM; PMID 12062056, 18669648, 18691976, 19664995, 20068231, 17570479, 15107605, 17418864, 23108403, 20832017, 26091525]
8. TP53 (Cellular tumor antigen p53) acts on [this gene product] [HINT, HPRD, REACH, SPIKE; PMID 10673501, 12756247, 16511572, 16990795, 11551930, 11709713, 11896572, 9765199, 29874588, 16713569]
9. E2F1 (Transcription factor E2F1) activates (majority of sources) or inhibits [this gene product] [ACSN, SPIKE, Wang; PMID 15220350, 15279786, 17303408, 17660363, 18590585, 18660752, 19525936, 20376879, 7575488]
10. CDK2 (Cyclin-dependent kinase 2) activates [this gene product] [HPRD, PhosphoSite, REACH, RLIMS-P, SIGNOR, Sparser, iPTMnet, phosphoELM; PMID 18983824, 21765472, 21907702, 21965652, 24242917]
11. CHEK2 (Serine/threonine-protein kinase Chk2) activates [this gene product] [REACH, RLIMS-P, Sparser, Wang; PMID 24804719, 26437226, 26516160, 29555944, 33257846]
12. PPM1D (Protein phosphatase 1D) inhibits [this gene product] [DEPOD, Kinexus, REACH, SIGNOR, SPIKE, Wang; PMID 15870257, 11390642, 18265945, 23396447]
13. CSNK2B (Casein kinase II subunit beta) activates [this gene product] [HINT, HPRD, SPIKE; PMID 12902976, 15225637, 15940255]
14. E2F4 (Transcription factor E2F4) activates [this gene product] [ACSN, SPIKE; PMID 11799067, 18319725]
15. PPP2CA (Serine/threonine-protein phosphatase 2A catalytic subunit alpha isoform) inhibits [this gene product] [DEPOD, Kinexus, SIGNOR, Wang; PMID 17015476, 11390642]
16. RAD51 (DNA repair protein RAD51 homolog 1) activates [this gene product] [BioGRID, HPRD, Wang; PMID 22665067, 15665856]
17. RPS6KA1 (Ribosomal protein S6 kinase alpha-1) acts on [this gene product] [PhosphoSite, RLIMS-P, Sparser, iPTMnet; PMID 22357623, 26091525]
18. TIMELESS (Protein timeless homolog) activates [this gene product] [HPRD, SIGNOR, SPIKE; PMID 15798197, 23418588]
19. BCL6 (B-cell lymphoma 6 protein) inhibits [this gene product] [REACH, Wang; PMID 18346918]
20. CDK5RAP3 (CDK5 regulatory subunit-associated protein 3) inhibits [this gene product] [SPIKE; PMID 19223857]
21. CUL1+RBX1+SKP1 complex inhibits [this gene product] [SIGNOR; PMID 19716789]
22. DDB1 (DNA damage-binding protein 1) inhibits [this gene product] [BioGRID, Wang; PMID 25024738]
23. FBXO6 (F-box only protein 6) inhibits [this gene product] [SIGNOR; PMID 19716789]
24. HUWE1 (E3 ubiquitin-protein ligase HUWE1) inhibits [this gene product] [SIGNOR; PMID 31713291]
25. PIM1 (Serine/threonine-protein kinase pim-1) acts on [this gene product] [RLIMS-P, iPTMnet; PMID 23748345]
26. PPM1F (Protein phosphatase 1F) inhibits [this gene product] [SIGNOR; PMID 31944151]
27. PPP2CB (Serine/threonine-protein phosphatase 2A catalytic subunit beta isoform) inhibits [this gene product] [DEPOD, SIGNOR; PMID 17015476]
28. Signalling regulators without a cited paper, each activates [this gene product]: ATR+ATRIP [KEGG-MEDICUS]; CDC45, DDR1, GPR132, ILK, MAPKAPK5, MCL1, TNK2, TREX1, YWHAZ [Wang]; CDK3, HIPK1, IRAK1, MAPK13, NUAK1, TESK2 [PhosphoNetworks, Wang]; ETV6, SFRP1, SLC33A1, TRIM29 [KEGG]; MAP3K8 [HPRD, PhosphoNetworks, PhosphoSite, Wang, iPTMnet, phosphoELM]
29. Signalling regulators without a cited paper, each inhibits [this gene product]: CASP7, PPP2R1A, PPP2R2B, RPA4 [Wang]
30. Signalling regulators without a cited paper, each acts on [this gene product]: PDK1 [HPRD, PhosphoSite, phosphoELM]
31. TP53 (Cellular tumor antigen p53) represses transcription of [this gene product] [ExTRI, NTNU.Curated, RegNetwork, TFactS, TRED, TRRUST, DoRothEA confidence A; PMID 11152453, 11158294, 15016801, 18632613, 18753293, 19395378, 19435816, 20190799, 21546904]
32. E2F1 (Transcription factor E2F1) induces transcription of [this gene product] [ARACNe-GTEx, ExTRI, NTNU.Curated, TFactS, TRRUST, DoRothEA confidence D; PMID 14504477, 18660752]
33. BCL6 (B-cell lymphoma 6 protein) represses transcription of [this gene product] [ExTRI, TRRUST, DoRothEA confidence D; PMID 18346918]
34. CREB1 (Cyclic AMP-responsive element-binding protein 1) represses transcription of [this gene product] [ExTRI, NTNU.Curated; PMID 24038359]
35. E2F2 (Transcription factor E2F2) represses transcription of [this gene product] [ExTRI, NTNU.Curated; PMID 24038359]
36. E2F4 (Transcription factor E2F4) induces transcription of [this gene product] [DoRothEA-A, HTRIdb, PAZAR, RegNetwork, TRED, DoRothEA confidence A; PMID 17531812]
37. FOXM1 (Forkhead box protein M1) induces transcription of [this gene product] [ExTRI, GEREDB, NTNU.Curated; PMID 20887555]
38. MYC (Myc proto-oncogene protein) induces transcription of [this gene product] [TRRUST, DoRothEA confidence D; PMID 23269272]
39. hsa-miR-16 targets the mRNA of [this gene product] [miRTarBase, ncRDeathDB; PMID 24336073, 25594541]
40. hsa-miR-195-5p targets the mRNA of [this gene product] [miRTarBase; PMID 25840419, 26867682]
41. hsa-miR-424-5p targets the mRNA of [this gene product] [miRTarBase, ncRDeathDB; PMID 19956200, 22469983]
42. hsa-miR-503 targets the mRNA of [this gene product] [miRTarBase; PMID 19956200, 26867682]
43. hsa-miR-15a-5p targets the mRNA of [this gene product] [miRTarBase; PMID 25594541]
44. hsa-miR-15b targets the mRNA of [this gene product] [miRTarBase; PMID 25594541]
45. hsa-miR-16-1* targets the mRNA of [this gene product] [ncRDeathDB; PMID 24336073]
46. hsa-miR-16-2-3p targets the mRNA of [this gene product] [ncRDeathDB; PMID 24336073]
47. hsa-miR-24-3p targets the mRNA of [this gene product] [miRTarBase; PMID 19748357]
48. hsa-miR-26a-1* targets the mRNA of [this gene product] [ncRDeathDB; PMID 24336073]
49. hsa-miR-26a-2-3p targets the mRNA of [this gene product] [ncRDeathDB; PMID 24336073]
50. hsa-miR-26a-5p targets the mRNA of [this gene product] [miRTarBase, ncRDeathDB; PMID 24336073]
51. hsa-miR-424-3p targets the mRNA of [this gene product] [ncRDeathDB; PMID 22469983]
52. 10016910 inhibits [this gene product] [SIGNOR; PMID 20068082]
53. 11955855 inhibits [this gene product] [SIGNOR; PMID 33261142]
54. 72271 inhibits [this gene product] [SIGNOR; PMID 20068082]
55. Small molecules without a cited paper, each acts on [this gene product]: 23725625, 36314, 36462, 5330286, 60750 [CancerDrugsDB]
56. Phosphorylation at Ser280 by AKT1 [HPRD, KEA, PhosphoSite, REACH, SIGNOR, Sparser, phosphoELM; PMID 12062056, 18669648, 18691976, 19664995, 20068231, 17570479, 15107605, 20832017, 26091525]; RPS6KA1 [PhosphoSite, RLIMS-P, Sparser; PMID 22357623, 26091525]; PDK1 [HPRD, PhosphoSite, phosphoELM]
57. Phosphorylation at Ser286 by CDK1 [HPRD, PhosphoSite, REACH, RLIMS-P, SIGNOR, Sparser, phosphoELM; PMID 19837665, 20798862, 21765472, 21907702, 24242917, 24747134, 29092815, 32393310]; CDK2 [HPRD, PhosphoSite, REACH, SIGNOR, Sparser, phosphoELM; PMID 18983824, 21765472, 21907702, 24242917]
58. Phosphorylation at Ser291 by [this gene product] [PhosphoSite]
59. Phosphorylation at Ser296 by [this gene product] [HPRD, PhosphoSite, REACH, RLIMS-P, SIGNOR, phosphoELM; PMID 15707391, 18231106, 20053681, 20053762, 21289283, 21937510, 22111927, 22357623, 23068608, 23082860, 23597309, 24753408, 24913641, 24996846, 25104095, 25217585, 25301724, 25884494, 26271993, 26295308, 26437226, 26542114, 26595527, 26867682, 27556692, 27775084, 27829224, 28042876, 28396830]; ATR [HPRD, PhosphoSite, REACH, RLIMS-P, phosphoELM; PMID 20639859, 32647134]
60. Phosphorylation at Ser301 by CDK1 [HPRD, KEA, PhosphoSite, REACH, RLIMS-P, SIGNOR, Sparser, phosphoELM; PMID 16629900, 18691976, 18983824, 20798862, 21765472, 21907702, 22686412, 24242917, 24747134, 29092815, 32393310]; CDK2 [HPRD, PhosphoSite, REACH, RLIMS-P, SIGNOR, Sparser, phosphoELM; PMID 18983824, 21765472, 21907702, 24242917]
61. Phosphorylation at Ser316 by [this gene product] [PhosphoSite]
62. Dephosphorylation at Ser317 by PPM1F [SIGNOR; PMID 31944151]; PPP2CB [DEPOD, SIGNOR; PMID 17015476]; PPP2CA [DEPOD, SIGNOR; PMID 17015476]
63. Phosphorylation at Ser317 by ATR [HPRD, KEA, PhosphoSite, REACH, RLIMS-P, SIGNOR, Sparser, dbPTM, phosphoELM; PMID 11252893, 11390642, 15665856, 18669648, 18691976, 15149599, 15246426, 15629715, 15707569, 15775976, 16504601, 16629900, 16885021, 17118344, 17376433, 18243098, 18265945, 18603484, 18723495, 18790091, 18955550, 19056039, 19059218, 19062161, 19101576, 19245835, 19276361, 19473886, 19716789, 19737971, 19781914, 19969004, 20062519, 20376879, 20536192, 20932473, 21440578, 21482692, 21730979, 21736880, 21851590, 21907702, 21937510, 22084169, 22084686, 22192883, 22357623, 22564734, 22863316, 23380594, 23386996, 23508805, 23583268, 23613359, 23849791, 23997120, 24072747, 24140082, 24244353, 24349411, 24753408, 24970150, 25024738, 25104095, 25448276, 25468710, 25565400, 25663895, 25795119, 25965828, 26069190, 26421495, 26633513, 26643553, 26658951, 26721387, 27167194, 27545311, 27690219, 27713304, 27775084, 27908669, 28025997, 28180282, 28396830, 28558031, 28572758, 28573382, 28915668, 28937603, 29054375, 29074359, 29088070, 29209046, 29309644, 29396668, 29774099, 30100999, 30374083, 30544989, 30746633, 30796221, 31018854, 31092016, 31944151, 32042960, 32357935, 32518522, 32647134, 32725817, 32914523, 33808099, 12446774, 12588868, 12660173, 12676583, 12676962, 14657349, 15707391, 15870257, 17525332]; ATM [BEL-Large-Corpus, HPRD, KEA, PhosphoSite, REACH, RLIMS-P, SIGNOR, Sparser, dbPTM, phosphoELM; PMID 11252893, 11390642, 17570479, 15149599, 15212693, 15279774, 17118344, 19056039, 19059218, 19969004, 20068082, 20376879, 25512053, 25663895, 26069190, 26421495, 27545311, 28228262, 28396830, 29167438, 29774099, 31944151, 32518522, 12446774, 12588868, 12660173, 12676583, 12676962, 14657349, 15707391, 15870257, 17525332, 18691976]; PPP2CA [KEA, SIGNOR; PMID 11390642, 17015476]; PPP2CB [SIGNOR; PMID 17015476]
64. Dephosphorylation at Ser345 by PPM1D [DEPOD, SIGNOR; PMID 15870257, 18265945]; PPM1F [SIGNOR; PMID 31944151]; PPP2CB [DEPOD, SIGNOR; PMID 17015476]; PPP2CA [DEPOD, SIGNOR; PMID 17015476]
65. Phosphorylation at Ser345 by ATR [HPRD, KEA, PhosphoSite, REACH, RLIMS-P, SIGNOR, Sparser, dbPTM, phosphoELM; PMID 10859164, 11390642, 15533933, 15665856, 15674326, 15246426, 15629715, 15707569, 15775976, 16414131, 16461339, 16504601, 16520097, 16629900, 16885021, 17081992, 17118344, 17327276, 17376433, 17851138, 18243098, 18265945, 18723495, 18790091, 18794134, 19056039, 19059218, 19062161, 19071136, 19101576, 19276361, 19473886, 19489726, 19716789, 19737971, 19781914, 19969004, 20062519, 20376879, 20536192, 20679434, 20798862, 20976184, 21321020, 21440578, 21482692, 21851590, 21907702, 21937510, 22084686, 22192883, 22203733, 22353182, 22357623, 22564734, 22706734, 22863316, 22971344, 23006513, 23118481, 23333305, 23380594, 23383325, 23386996, 23468519, 23508805, 23583268, 23613359, 23892398, 24023735, 24072747, 24113549, 24140082, 24244353, 24327542, 24349411, 24366029, 24500207, 24621867, 24753408, 24906880, 24947324, 24970150, 24971543, 25205668, 25301724, 25448276, 25459351, 25468710, 25565400, 25663895, 25795119, 25898113, 25937999, 26039276, 26438152, 26633513, 26643553, 26658951, 26683224, 27068998, 27167194, 27271602, 27283761, 27545311, 27558808, 27603133, 27643582, 27679857, 27685627, 27690219, 27708213, 27713304, 27775084, 27908669, 28025997, 28051860, 28180282, 28255082, 28273450, 28396830, 28558031, 28573382, 28808226, 28841374, 28915668, 28937603, 28986587, 29022904, 29054375, 29074359, 29088070, 29118324, 29163782, 29221122, 29242514, 29309644, 29396668, 29605721, 29720710, 29741650, 29774099, 29928473, 29936153, 30100999, 30237510, 30470507, 30516086, 30693543, 30700024, 30746633, 30796221, 31018854, 31779191, 31944151, 32042960, 32357935, 32518522, 32579780, 32647134, 32725817, 32914523, 33425022, 33466733, 33808099, 34184733, 35021095, 12446774, 12676583, 12676925, 12676962, 14681223, 14988723, 15650047, 15707391, 15870257]; ATM [BEL-Large-Corpus, HPRD, KEA, PhosphoSite, REACH, SIGNOR, Sparser, dbPTM, phosphoELM; PMID 10859164, 11390642, 15533933, 15674326, 17570479, 11553781, 15212693, 15279774, 16504601, 16782033, 17118344, 19056039, 19059218, 19969004, 20068082, 20376879, 20798862, 20976184, 25450480, 25459351, 25512053, 25663895, 26516160, 26683224, 27545311, 28396830, 28808226, 29167438, 29555944, 29741650, 29774099, 31944151, 32518522, 33466733, 12446774, 12676583, 12676925, 12676962, 14681223, 14988723, 15650047, 15707391, 15870257, 19716789]; PPM1D [KEA, REACH, SIGNOR; PMID 11390642, 15870257, 18265945]; PPP2CA [KEA, SIGNOR; PMID 11390642, 17015476]; PPP2CB [SIGNOR; PMID 17015476]; MAP3K8 [HPRD, PhosphoSite, phosphoELM]
66. Phosphorylation at Thr378 by [this gene product] [PhosphoSite]
67. Phosphorylation at Thr382 by [this gene product] [PhosphoSite]
68. Binding partners, no direction known: AATF [HPRD, SPIKE; PMID 17157788, 17145710]; CHUK [HPRD, SPIKE; PMID 17962807]; HSP90AB1 [HINT, IntAct, Lit-BM-17, SPIKE; PMID 16330544, 22939624, 17145710, 18820127]; USP7 [BioGRID, HINT; PMID 25483066, 25086746]; XIAP [Cui2007, HPRD, InnateDB, LMPID; PMID 14759516]; YWHAB [HINT, IntAct; PMID 20639859, 35271311]

Intercellular roles and location: extracellular, intracellular, receptor
SIGNOR pathways: Cell cycle: G2/M phase transition
NetPath pathways: Thymic stromal lymphopoietin (TSLP)

Target: CHEK1
Identifier: O14757
Protein name: Serine/threonine-protein kinase Chk1